Caption: Well characterized drugs that inhibit prenylation can also be used to inhibit viruses. The biosynthetic pathway from acetyl CoA to squalene and then on through multiple other steps (not shown) to ubiquinone, cholesterol and dolichol is shown. Statins inhibit HMG-CoA reductase and thereby prevent the synthesis of mevalonate and subsequent downstream lipids; statins also inhibit the replication of HIV [17]. Farnesyl pyrophosphate and geranyl pyrophosphate are the substrates for farnesyltransferase and geranylgeranyltransferase I and II, respectively. These enzymes catalyze the prenylation of proteins (blue hexagons), with farnesyltransferase catalyzing the addition of the 15-carbon farnesyl prenyl lipids to the cysteine of the tetrapeptide CXXX (where X is one of a possible three amino acids at the carboxyl terminus of the protein) and geranylgeranyltransferase I and II catalyzing the addition of 20-carbon geranyl prenyl lipids to CXXX, CC or CXC motifs. Farnesyltransferase inhibitors (FTI) block the farnesylation of proteins such as Ras and also inhibit the replication of hepatitis delta virus (HDV) [18,19]. Similarly, geranylgeranyltransferase inhibitors (GGTI) block the geranylation of proteins such as Rho and also inhibit the replication of HIV [17]. The prenylation of Ras and Rho proteins promotes their association with membranes and is therefore necessary for the targeting of these proteins to the plasma membrane, where they function.
Paper: Attacking pathogens through their hosts. Paul Kellam. Genome Biol. 2006;7(1):201-201. PMC1431708, F1
Pathway figure: Well characterized drugs that inhibit prenylation can also be used to inhibit viruses
